SynGO synapse annotation of Cdc42
Organism: Rattus norvegicus
Type: Gene Ontology causal activity model
Rationale: This paper addresses the role of Rho GTPases in spine morphology changes upon stimulation. The stimulation is provided by glutamate uncaging and the assay is validated in Fig 1. Fig 3 addresses how GTPases RhoA and CDC42 are involved in the postsynaptic volume change upon glutamate uncaging. The data shows that CDC42 knockdown affects the sustained response selectively, and this can can be rescued by expression of shRNA resistant CDC42 (Fig 3E, F, I and J). Similar results are obtain by the acute expression of the CDC42-binding domain of WASP (Fig3G) that functions as a CDC42 inhibitor.. Experimental description: M&M: "Hippocampal cultured slices were prepared from postnatal day 6-7 rats as described."
Gene products: Cdc42

Annotated activities:
1. activity of Cdc42 [RNAi, cell-based assay, microscopy: PMID 21423166]
   part of: regulation of modification of postsynaptic structure (occurs in Schaffer collateral - CA1 synapse) [PMID 21423166]

2. activity of Cdc42 [RNAi, cell-based assay, microscopy: PMID 21423166]
   part of: regulation of modification of postsynaptic structure (occurs in hippocampal formation) [PMID 21423166]